POLR3B: innate immunity interactions
Curated in InnateDB. Organism: Homo sapiens.

Complex of 13 interactors (physical association). tandem affinity purification, kidney cell line, PMID 19631370